Organism: Homo sapiens

Regulation collected from pathway and interaction resources:
1. NFKB1 (Nuclear factor NF-kappa-B p105 subunit) represses transcription of [this gene product] [TransmiR; PMID 24418602]

Target: hsa-miR-3620
Identifier: MIMAT0018001